Pathway figure: Construction and evaluation of a nomogram for predicting survival in patients with lung cancer
Paper: Construction and evaluation of a nomogram for predicting survival in patients with lung cancer. Jin Ouyang, et al. Aging (Albany NY). 2022 Mar 31;14(6):2775-2792. PMC9004553, F8
Possible Homo sapiens genes, matched automatically to the figure's text: CDC6, CDC7, DBF4, SKP2, CDC20, MELK, KIF4A, EZH2, TK1, UBE2S, TRIP13, CDKN3, CDCA3, HMMR, BIRC5, SPAG5, BUB1B, RRM2, KIF2C, TOP2A, UBE2T, PTTG1, CKS2, MYBL2, SPC25

Caption: Working model of major enrichment pathways in lung cancer. Proteins activated by CDC7, DBF4, CYCE, MCM, and CDC6 promote DNA replication, in addition to promoting cell amplification, particularly transcription factor E2F, which is regulated by numerous genes. In addition, upregulation of the transcription activity of E2F promotes Skp2 regulation of the PI3K/AKT pathway, thereby potentially promoting the occurrence of lung cancer.
